LINC01559 (Homo sapiens): relations recorded in Comparative Toxicogenomics Database

LINC01559 is affected by 17beta-estradiol [PMID 36828454]; aflatoxin B1 [PMID 27153756]; aristolochic acid A [PMID 33212167]; benzo[a]pyrene [PMID 27901495]; bisphenol A [PMID 31601247, 36828454]; fulvestrant [PMID 31601247]; propanal [PMID 26079696]; silicon dioxide [PMID 25895662]; titanium dioxide [PMID 34973136]; valproic acid [PMID 29154799]; zearalenone [PMID 36828454]; zoledronic acid [PMID 24714768].